COMT: pathway-derived functional interactions
Reactome functional interaction network. Organism: Homo sapiens.

- COMT is acted on by [expression control] CTCF, FOSL1, HDAC2, MYC, RAD21, SETDB1, YY1.